NEU1: pathway-derived functional interactions
Reactome functional interaction network. Organism: Homo sapiens.

NEU1 acts on [catalysis] PSAP.
NEU1 is acted on by [expression control] SREBF1.
NEU1 is functionally linked, without direction, to [same complex] CTSA, GLB1.